pyruvate dehydrogenase E1 complex (pyruvate dehydrogenase E1 complex [mitochondrial matrix])
Signalling relations curated in SPIKE. Organism: Homo sapiens.
Generated from Reactome pyruvate_dehydrogenase_E1_complex__mitochondrial_matrix_1. Matched to Reactome pyruvate dehydrogenase E1 complex, 2-(alpha-hydroxylethyl)-TPP linked [mitochondrial matrix]

- Complex with members: PDHA1, PDHB